EC 3.4.11.1: leucyl aminopeptidase (BRENDA) (part 12 of 19)
Reaction: release of an N-terminal amino acid, Xaa-/-Yaa-, in which Xaa is preferably Leu, but may be other amino acids including Pro although not Arg or Lys, and Yaa may be Pro. Amino acid amides and methyl esters are also readily hydrolysed, but rates on arylamides are exceedingly low

Function (continued):
- physiological function (lapA is a late wound-response gene of tomato, LapA is involved in protection against Manduca sexta damage); Solanum lycopersicum [Fowler 2009]
- physiological function (leucine aminopeptidase is an important metalloexopeptidase that catalyze the hydrolysis of N-terminal leucine residues from polypeptides and proteins); Taenia pisiformis [Zhang 2018b]
- physiological function (leucine aminopeptidases (LAPs) are metallopeptidases that catalyze the hydrolysis of leucine residues and other N-terminal residues from proteins and peptides. The extracellular enzyme PtLAP executes the degradation of organic matters, contributes to the adaptive survival of microbe in deep-sea environment and may play important roles in marine biogeochemical cycles. The recombinant enzyme rPtLAP can significantly promote the proliferation of tumor cells, including the cell lines HCT116, BEL-7402 and Hela, while displays no effect on that of normal cell line 3T3); Pseudoalteromonas telluritireducens [Zhang 2018a]
- physiological function (leucine aminopeptidases (LAPs) of the M17 peptidase family have important functions in regulating the balance of catabolism and anabolism, cell maintenance, growth and defense); Echinococcus granulosus [Wu 2018]
- physiological function (overexpression of leucine aminopeptidase 3 (LAP3) is involved in proliferation, migration, and invasion of several tumor cells and plays a crucial role in tumor metastasis, role of LAP3 in the regulation of cancer cell migration and invasion, overview. High LAP3 expression is correlated with the grade of malignancy, phenotypes, overview. LAP3 promotes fascin expression through the p38-Hsp27-NF-kappaB signaling pathway); Homo sapiens [Fang 2019]
- physiological function (rMHJ_0461 binds plasminogen and facilitates plasmin conversion); Mycoplasma hyopneumoniae [Jarocki 2015]
- physiological function (sperm-leucylaminopeptidases are required for male fertility as structural components of mitochondrial paracrystalline material in Drosophila melanogaster sperm); Drosophila melanogaster [Laurinyecz 2019]
- physiological function (the M17 leucine aminopeptidase of the intraerythrocytic stages of the malaria parasite Plasmodium falciparum plays a role in releasing amino acids from host hemoglobin that are used for parasite protein synthesis, growth, and development); Plasmodium falciparum [Maric 2009]
- physiological function (the enzyme is not required for the growth of this parasite either in vitro or in vivo. Role of LAP-A in leucine starvation, overview); Leishmania major, Trypanosoma brucei brucei, Trypanosoma cruzi marinkellei [Timm 2017]
- physiological function (the enzyme is responsible for the catabolism of host hemoglobin); Plasmodium vivax [Lee 2010]
- physiological function (the extracellular aminopeptidase PaAP can release amino acids from the N-terminus of peptide or protein. It modulates biofilm development of Pseudomonas aeruginosa by affecting matrix exopolysaccharide Psl and bacterial cell death. PaAP is a quorum sensing-regulated protein, thus its expression is largely activated at high bacterial density. PaAP might function as a nutrient recycler within a biofilm); Pseudomonas aeruginosa [Zhao 2018]
- physiological function (the leucine aminopeptidase is involved in kinetoplast DNA segregation in Trypanosoma brucei. TbLAP1 is a mt protein that dynamically associates with kDNA during the cell cycle. The protein localizes to kDNA and the umbilicus, the prominent proteinaceous structure which in the mammalian parasite Trypanosoma brucei connecting progeny kDNAs at late stages of segregation, indicating a role of TbLAP1 in resolving kDNA replication. TbLAP1 is required for correct segregation of kinetoplast DNA and the separation of daughter kinetoplast DNA, overview); Trypanosoma brucei brucei [Pena-Diaz 2017]
- physiological function (trigger enzymes combine metabolic function with regulation of gene expression. Escherichia coli aminopeptidase A (PepA) is a trigger enzyme endowed with catalytic activity and DNA-binding properties prominent in transcriptional regulation and site-specific DNA recombination. PepA is a repressor in its own right, capable of specifically inhibiting transcription initiation at promoter P1 of the carAB operon, encoding carbamoylphosphate synthase. Furthermore, PepA binding constrains a single positive supercoil in the carP1 control region. Such a topological event is understood to constitute an impediment to transcription initiation and may serve as a mechanism to regulate gene expression. The observed inhibitory effect of PepA at carP1 is specific); Escherichia coli [Nguyen Le Minh 2016]

Expression:
- not altered by cadmium treatment; Solanum lycopersicum [Boulila-Zoghlami 2011]
- up-regulated (enzyme PaAP is a quorum sensing-regulated protein, thus its expression is largely activated at high bacterial density); Pseudomonas aeruginosa [Zhao 2018]
- up-regulated (expression at transcription levels increases gradually in accordance with the maturation of the parasite); Clonorchis sinensis [Kang 2012]
- up-regulated (expression can be detected at the stages of the adult worm, metacercaria, excysted metacercaria and egg. CsLAP2 shows a higher expression level at the stage of excysted metacercaria than the adult worm (3.90fold), metacercaria (4.60fold) and egg (4.59fold)); Clonorchis sinensis [Deng 2012]
- up-regulated (gene expression analysis shows that pepZ expression is highest in the intracellular environment); Staphylococcus aureus [Carroll 2012]
- up-regulated (tenfold increase in cadmium treated roots (0.03 and 0.1 mM Cd2+)); Solanum lycopersicum [Boulila-Zoghlami 2011]
- up-regulated (the enzyme is induced by wounding, e.g. of leaves by Manduca sexta); Solanum lycopersicum [Fowler 2009]
- up-regulated (under alkaline condition (pH 10.0)); Aspergillus oryzae [Matsushita-Morita 2011]

Localisation:
- immunolocalization of in situ of V5-tagged TbLAP1 protein; Trypanosoma brucei brucei [Pena-Diaz 2017]
- in procyclic cells, LAP-A is equally distributed throughout the cytoplasm, yet upon starvation, it relocalizes in particles that concentrate in the perinuclear region. Effect of nutritional starvation on LAP-A subcellular localization; Leishmania major, Trypanosoma brucei brucei, Trypanosoma cruzi marinkellei [Timm 2017]
- localization of the enzyme in eggs and in livers of infected mice and hamsters, overview; Schistosoma mansoni [Abouel-Nour 2005]
- no transmembrane regions or signal peptide sequences are predicted in the deduced amino acid sequence; Echinococcus granulosus [Wu 2018]
- the enzyme is associated with the proteasome; Homo sapiens [Straeter 2004b]
- brush border (activity decreases in rats fed folate-deficient diets); Rattus norvegicus [Mishra 2006]
- brush border (intestinal brush border membrane vesicles isolated from 3- or 6-week-old broiler chicken); Gallus gallus [Rueda 2007]
- brush border (marked increases in activity during development of the larva); Gadus morhua, Hippoglossus hippoglossus [Kvale 2007]
- chloroplast; Solanum lycopersicum [Scranton 2012]
- cytoplasm; Gallus gallus, Acinetobacter calcoaceticus, Homo sapiens, Sus scrofa, Bos taurus, Fasciola gigantica, Leishmania major, Trypanosoma brucei brucei, Trypanosoma cruzi marinkellei [Ichishima 1989, Ludewig 1987, Kohno 1986, Kohno 1985, Ledeme 1981, Himmelhoch 1969, Hanson 1967, Changklungmoa 2012, Timm 2017]
- cytoplasm (AcLAP is mainly localized in the cytoplasm of Acanthamoeba castellanii); Acanthamoeba castellanii [Lee 2015]
- cytoplasmic membrane; Acinetobacter calcoaceticus [Ludewig 1987]
- cytosol; Bos taurus, Rattus norvegicus, Leishmania amazonensis, Sus scrofa, Pseudomonas aeruginosa, Plasmodium falciparum, Encephalitozoon cuniculi, Encephalitozoon hellem, Schizosaccharomyces pombe, Haemaphysalis longicornis, Toxoplasma gondii, Plasmodium vivax, Staphylococcus aureus, Homo sapiens [Cappiello 2004, Jösch 2003, Morty 2002, Grembecka 2003, Fricke 1993, Gardiner 2006, Millership 2002, Albrecht 2006, Herrera-Camacho 2007, Hatta 2006, Maric 2009, Jia 2010, Lee 2010, Carroll 2013, Rout 2016, Wu 2019]
- cytosol (kidney enzyme); Sus scrofa [Straeter 2004b]
- cytosol (located near the cytoplasmic membrane); Pseudomonas aeruginosa [Jensch 1997]
- endoplasmic reticulum; Homo sapiens [Fruci 2006]
- endoplasmic reticulum (lumen); Homo sapiens [Hattori 2004]
- extracellular; Vibrio proteolyticus, Vibrio sp., Brevibacterium linens, Pseudomonas aeruginosa, Melissa officinalis, Pseudoalteromonas telluritireducens [Prescott 1976, Wiersma 1978, Foissy 1978, Cahan 2001, Korenova 2007, Zhang 2018a, Zhao 2018]
- intracellular; Melissa officinalis, Staphylococcus aureus [Korenova 2007, Carroll 2012]
- kinetoplast; Leishmania major, Trypanosoma brucei brucei, Trypanosoma cruzi marinkellei [Timm 2017]
- kinetoplast (the enzyme localizes to kinetoplast DNA and the nabelschnur, the proteinaceous link connecting progeny kDNAs at late stages of segregation); Trypanosoma brucei brucei [Pena-Diaz 2017]
- membrane; Rattus norvegicus, Schistosoma mansoni [Kam 1990, Xu 1990]
- microsome; Homo sapiens, Sus scrofa [Fruci 2006, Huang 2009, Yoon 2011]
- mitochondrion (two mitochondrial derivatives differentiate and by the end of spermatogenesis the minor one reduces its size and the major one accumulates paracrystalline material inside it. The S-Lap enzymes are important constituents of the paracrystalline material in mitochondria of Drosophila melanogaster sperm. S-Lap proteins localize and accumulate in the paracrystalline material of the major mitochondrial derivative, S-Lap proteins are collectively present in the isolates); Drosophila melanogaster [Laurinyecz 2019]
- periplasm; Pseudomonas aeruginosa, Acinetobacter calcoaceticus [Fricke 1993, Jensch 1997]
- plasma membrane; Homo sapiens [Kawai 2009]
- soluble; Schistosoma mansoni, Schistosoma japonicum [McCarthy 2004]

Source tissue:
- SmLAP1 and SmLAP2 expression in the egg and adult developmental stages of Schistosoma mansoni, from livers collected from mice 7 weeks post-infection, and in intestinal epithelia, vitelline cells and sub-tegumental regions of the parasite. Schistosoma mansoni LAPs show strong expression in the mammalian stages, i.e. schistosomules, male and female adults worms. Isozyme SmLAP2 shows higher expression than SmLAP1 in miracidia and sporocysts. Although both genes are expressed throughout the cycle, SmLAP2 is highly expressed in the molluscan infective free-living developmental stage (miracidium) and intrasnail stages. SmLAP1 is predominantly localized to gastrodermal cells lining the caecum, where digestion of hemoglobin from ingested host blood takes place; Schistosoma mansoni [Maggioli 2018]
- alterations in intensity and number of isozymes in cold-acclimated plants, bark and leaf; Nerium oleander [Syros 2005]
- gene expression and enzyme activity during days 1-72 of development, overview, activity peaks at days 24; Crassostrea gigas [Donald 2003]
- leucine aminopeptidase activity is detected only in the first month of fish sauce fermentation; Stolephorus indicus [Siringan 2006]
- localization of the enzyme protein in the parasite in sheep using fluorescence immunohistochemistry, development of an ELISA method, efficient and effective for early stage diagnosis of infection and the detection of infected animals, overview; Echinococcus granulosus [Wu 2018]
- native TpLAP enzyme is detected specifically in ES components of adult Taenia pisiformis by immunohistochemistry. Quantitative real-time PCR reveals that the TpLAP gene is expressed at a high level in adult worm tissues, especially in the gravid proglottids. TpLAP is located primarily in the subtegumental parenchyma zone and the uterine wall of adult worms. The enzyme is a stage-differentially expressed protein. The enzyme is significantly upregulated in immature proglottids and gravid proglottids (10.36fold and 50.71fold, respectively) in the adult stage compared against the larval stage; Taenia pisiformis [Zhang 2018b]
- no activity in the caecum; Thunnus orientalis [Parra 2007]
- optimization of filamentous culture conditions; Aspergillus oryzae, Aspergillus sojae [Nampoothiri 2005]
- quantitative analysis of isozyme expression in EBV-B and diverse cancer cell lines, overview; Homo sapiens [Fruci 2006]
- temporal expression profiles of midgut HlLAP in adult Haemaphysalis longicornis parthenogenetic ticks from the starting of blood feeding until just before the onset of oviposition, overview; Haemaphysalis longicornis [Hatta 2009]
- the SmLAP1 andSmLAP2 genes have different expression patterns in diverse stages of the cycle. Whereas both are equally expressed in the blood dwelling stages, schistosomules and adult,SmLAP2 expression is higher in free living larval, miracidia, and in parasitic intra-snail, sporocysts, stages; Schistosoma mansoni [Rinaldi 2009]
- tissue distribution of the enzyme inside the worm, overview, the enzyme is nearly absent in syncytial hypodermis and nerve cord region; Setaria cervi [Pokharel 2006]
- 1102 cell (melanoma cell line); Homo sapiens [Fruci 2006]
- 1182 cell (melanoma cell line); Homo sapiens [Fruci 2006]
- 1290-2 cell (melanoma cell line); Homo sapiens [Fruci 2006]
- 1704 cell (melanoma cell line); Homo sapiens [Fruci 2006]
- 501 cell (melanoma cell line); Homo sapiens [Fruci 2006]
- A-431 cell; Homo sapiens [Fruci 2006]
- A-549 cell; Homo sapiens [Fruci 2006]
- adipocyte; Homo sapiens, Danio rerio [Hattori 2000, Mitsui 2004, Hattori 2004, Park 2014]
- adult; Setaria cervi, Schistosoma mansoni [Pokharel 2008, Maggioli 2018]
- alimentary canal; Siganus fuscescens [Shibata 2005]
- B-lymphoblastoid cell line (15 EBV-B lymphoblastoid cell lines, overview); Homo sapiens [Fruci 2006]
- bark; Nerium oleander [Syros 2005]
- basophil (predominant localization); Haemaphysalis longicornis [Hatta 2009]
- biceps femoris (muscle LAP maintains LAP activitity all through Jinhua ham processing. Muscle LAP may play the most important role in generating free amino acids during the processing of Jinhua ham); Sus scrofa [Zhao 2006]
- brain; Pagrus major [Wu 2008]
- breast cancer cell (immunohistochemistry analysis of expression levels of LAP3 in breast cancer tissues. Expression of LAP3 in 105 cases of breast cancer is analyzed. The expression rate of LAP3 differs in various pathological histological grades, phenotypes, overview); Homo sapiens [Fang 2019]
- BT20 cell; Homo sapiens [Fruci 2006]
- BV-2 cell; Homo sapiens [Wu 2019]
- Calu1 cell; Homo sapiens [Fruci 2006]
- cell suspension culture; Melissa officinalis [Korenova 2007]
- cerebral cortex; Homo sapiens [Lauffart 1988, Gibson 1991]
- coleoptile; Hordeum vulgare [Ogiwara 2005]
- Colo38 cell (melanoma cell line); Homo sapiens [Fruci 2006]
- commercial preparation; Sus scrofa [Gu 2000, Grembecka 2003, Laslo 2009]
- commercial preparation (purified kidney enzyme); Sus scrofa [Straeter 2004b]
- cotyledon; Phaseolus vulgaris [Mikkonen 1992]
- culture medium; Melissa officinalis [Korenova 2007]
- culture supernatant; Vibrio proteolyticus, Legionella pneumophila, Streptomyces rimosus, Vibrio sp., Brevibacterium linens [Prescott 1976, Conlan 1986, Vitale 1986, Wiersma 1978, Foissy 1978]
- cyst (AcLAP is highly expressed at a late stage of encystation, an approximate twofold increase is observed at 72 h post-encystation); Acanthamoeba castellanii [Lee 2015]
- DAUDI cell; Homo sapiens [Fruci 2006]
- digestive tract; Siganus fuscescens [Shibata 2005]
- duodenum (patients with duodenal ulcer. No significant difference of enzyme activity in presence or absence of inflammation); Homo sapiens [Fernandes 2006]
- EAhy 926 cell; Homo sapiens [Wu 2019]
- EBV-B cell (15 lymphoblastoid cell lines, overview); Homo sapiens [Fruci 2006]
- egg; Schistosoma mansoni, Clonorchis sinensis [Xu 1990, Deng 2012, Maggioli 2018]
- egg (LAP plays a central role in hatching of the miracidium from the schistosome egg); Schistosoma mansoni [Rinaldi 2009]
- egg (egg yolk); Gallus gallus [Ichishima 1989]
- egg (localization of the enzyme allover in eggs except for the spine, in infected liver tissue of mice, the enzyme is located at the egg shell); Schistosoma mansoni [Abouel-Nour 2005]
- egg (mature); Setaria cervi [Pokharel 2006]
- eggshell; Paragonimus westermani [Song 2008]
- embryo; Setaria cervi, Danio rerio [Pokharel 2006, Park 2014]
- endodermis; Setaria cervi [Pokharel 2006]
- endothelial cell; Mus musculus [Suzuki 2007]
- enterocyte (along the intestinal tract); Sparus aurata [Dopido 2004]
- epidermis; Haemaphysalis longicornis [Hatta 2009]
- epimastigote; Trypanosoma cruzi [Cadavid-Restrepo 2011]
- epithelial cell; Sparus aurata [Dopido 2004]
- epithelial cell (cecal epithelial cell as determined by in situ hybridisation); Fasciola gigantica [Changklungmoa 2012]

References:
[Prescott 1976] Prescott, J.M.; Wilkes, S.H. Aeromonas aminopeptidase (1976), Methods Enzymol., 45, 530-543.
[Ichishima 1989] Ichishima, E.; Yamagata, Y.; Chiba, H.; Sawaguchi, K.; Tanaka, T. Soluble and bound forms of aminopeptidase in hen's egg yolk (1989), Agric. Biol. Chem., 53, 1867-1872.
[Ludewig 1987] Ludewig, M.; Fricke, B.; Aurich, H. Leucine aminopeptidase in intracytoplasmic membranes of Acinetobacter calcoaceticus (1987), J. Basic Microbiol., 27, 557-563.
[Lauffart 1988] Lauffart, B.; McDermott, J.; Gibson, A.; Mantle, D. Purification and characterization of leucine aminopeptidase from human cerebral cortex (1988), Biochem. Soc. Trans., 16, 850-851.
[Conlan 1986] Conlan, J.W.; Baskerville, A.; Ashworth, L.A.E. Separation of Legionella pneumophila proteases and purification of a protease which produces lesions like those of Legionnaires' disease in guinea pig lung (1986), J. Gen. Microbiol., 132, 1565-1574.
[Kohno 1986] Kohno, H.; Kanda, S.; Kanno, T. Immunoaffininty purification and characterization of leucine aminopeptidase from human liver (1986), J. Biol. Chem., 61, 10744-10748.
[Vitale 1986] Vitale, L.; Renko, M.; Lenarcic, B.; Turk, V.; Pokorny, M. Streptomyces rimosus extracellular proteases (1986), Appl. Microbiol. Biotechnol., 23, 449-455.
[Kohno 1985] Kohno, H.; Kanno, T. Properties and activities of aminopeptidases in normal and mitogen-stimulated human lymphocytes (1985), Biochem. J., 226, 59-65.
[Ledeme 1981] Ledeme, N.; Hennon, G.; Vincent-Fiquet, O.; Plaquet, R. Purification and enzymatic properties of an L-leucine aminopeptidase from swine liver (1981), Biochim. Biophys. Acta, 660, 262-270.
[Wiersma 1978] Wiersma, M.; Versteegh, G.; Assink, H.A.; Welling, G.W.; Harder, W. Purification and some properties of two extracellular proteolytic enzymes produced by Vibrio SA1 (1978), Antonie van Leeuwenhoek, 44, 157-169.
[Foissy 1978] Foissy, H. Some properties of aminopeptidase from Brevibacterium linens (1978), FEMS Microbiol. Lett., 3, 207-210.
[Mikkonen 1992] Mikkonen, A. Purification and characterization of leucine aminopeptidase from kidney bean cotyledons (1992), Physiol. Plant., 84, 393-398.
[Himmelhoch 1969] Himmelhoch, S.R. Leucine aminopeptidase: A zinc metalloenzyme (1969), Arch. Biochem. Biophys., 134, 597-602.
[Hanson 1967] Hanson, H.; Glaesser, D.; Ludewig, M.; Mannfeldt, H.G.; John, M.; Nesvadba, H. Struktur- und Wirkungsidentitaet der Leucinaminopeptidase aus Schweinenieren und Rinderaugenlinsen und Vergleich mit der Partikelaminopeptidase aus Schweinenieren (1967), Hoppe-Seyler's Z. Physiol. Chem., 348, 689-704.
[Kam 1990] Kam, J.; Jaswal, V.M.S; Mahmmood, A. Kinetic properties of gamma-glutamyltranspeptidase and leucineaminopeptidase in developing rat intestine: Effect of hormones (1990), Indian J. Exp. Biol., 28, 18-22.
[Xu 1990] Xu, Y.Z.; Shawar, S.M.; Dresden, M.H. Schistosoma mansoni: Purification and characterization of a membrane-associated leucine aminopeptidase (1990), Exp. Parasitol., 70, 124-133.
[Gibson 1991] Gibson, A.M.; Biggins, J.A.; Lauffart, B.; Mantle, D.; McDermott, J.R. Human brain leucyl aminopeptidase: Isolation, characterization and specificity against some neuropeptide (1991), Neuropeptides, 19, 163-168.
[Cappiello 2004] Cappiello, M.; Lazzarotti, A.; Buono, F.; Scaloni, A.; D'ambrosio, C.; Amodeo, P.; Mendez, B.L.; Pelosi, P.; Del Corso, A.; Mura, U. New role for leucyl aminopeptidase in glutathione turnover (2004), Biochem. J., 378, 35-44.
[Jösch 2003] Jösch, C.; Klotz, L.O.; Sies, H. Identification of cytosolic leucyl aminopeptidase (EC 3.4.11.1) as the major cysteinylglycine-hydrolysing activity in rat liver (2003), Biol. Chem., 384, 213-218.
[Donald 2003] Donald, K.M.; Day, A.J.; Smerdon, G.R.; Cross, L.J.; Hawkins, A.J.S. Quantification of gene transcription and enzyme activity for functionally important proteolytic enzymes during early development in the Pacific oyster Crassostrea gigas (2003), Comp. Biochem. Physiol. B, 136, 383-392.
[Gu 2000] Gu, Y.Q.; Walling, L.L. Specificity of the wound-induced leucine aminopeptidase (LAP-A) of tomato. Activity on dipeptide and tripeptide substrates (2000), Eur. J. Biochem., 267, 1178-1187.
[Hattori 2000] Hattori, A.; Kitatani, K.; Matsumoto, H.; Miyazawa, S.; Rogi, T.; Tsuruoka, N.; Mizutani, S.; Natori, Y.; Tsujimoto, M. Characterization of recombinant human adipocyte-derived leucine aminopeptidase expressed in chinese hamster ovary cells (2000), J. Biochem., 128, 755-762.
[Morty 2002] Morty, R.E.; Morehead, J. Cloning and characterization of a leucyl aminopeptidase from three pathogenic Leishmania species (2002), J. Biol. Chem., 29, 26057-26065.
[Grembecka 2003] Grembecka, J.; Mucha, A.; Cierpicki, T.; Kafarski, P. The most potent organophosphorus inhibitors of leucine aminopeptidase. Structure-based design, chemistry, and activity (2003), J. Med. Chem., 46, 2641-2655.
[Mitsui 2004] Mitsui, T.; Nomura, S.; Itakura, A.; Mizutani, S. Role of aminopeptidases in the blood pressure regulation (2004), Biol. Pharm. Bull., 27, 768-771.
[Hattori 2004] Hattori, A.; Tsujimoto, M. Processing of antigenic peptides by aminopeptidases (2004), Biol. Pharm. Bull., 27, 777-780.
[Dopido 2004] Dopido, R.; Rodriguez, C.; Gomez, T.; Acosta, N.G.; Diaz, M. Isolation and characterization of enterocytes along the intestinal tract of the gilthead seabream (Sparus aurata L.) (2004), Comp. Biochem. Physiol. A, 139, 21-31.
[Pokharel 2006] Pokharel, D.R.; Rai, R.; Kumar, P.; Chaturvedi, C.M.; Rathaur, S. Tissue localization of collagenase and leucine aminopeptidase in the bovine filarial parasite Setaria cervi (2006), Filaria J., 5, DOI:10.1186/1475-2883-5-7.
[Straeter 2004b] Straeter, N.; Lipscomb, W.N. Leucyl aminopeptidase (animal) (2004), Handbook of Proteolytic Enzymes (2nd Edition), 1, 896-901.
[McCarthy 2004] McCarthy, E.; Stack, C.; Donnelly, S.M.; Doyle, S.; Mann, V.H.; Brindley, P.J.; Stewart, M.; Day, T.A.; Maule, A.G.; Dalton, J.P. Leucine aminopeptidase of the human blood flukes, Schistosoma mansoni and Schistosoma japonicum (2004), Int. J. Parasitol., 34, 703-714.
[Shibata 2005] Shibata, T.; Motomura, J.; Yamaguchi, K.; Kiriyama, T.; Fujii, A.; Hama, Y.; Nakamura, T. Distribution of digestive enzymes in the rabbitfish Siganus fuscescens (2005), ITE Lett. Batteries New Technol. Med., 6, 368-371.
[Fricke 1993] Fricke, B.; Aurich, H. Periplasmic aminopeptidases in Acinetobacter calcoaceticus and Pseudomonas aeruginosa (1993), J. Basic Microbiol., 33, 291-299.
[Jensch 1997] Jensch, T.; Fricke, B. Localization of alanyl aminopeptidase and leucyl aminopeptidase in cells of Pseudomonas aeruginosa by application of different methods for periplasm release (1997), J. Basic Microbiol., 37, 115-128.
[Cahan 2001] Cahan, R.; Axelrad, I.; Safrin, M.; Ohmann, D.E.; Kessler, E. A secreted aminopeptidase of Pseudomonas aeruginosa (2001), J. Biol. Chem., 276, 43645-43652.
[Gardiner 2006] Gardiner, D.L.; Trenholme, K.R.; Skinner-Adams, T.S.; Stack, C.M.; Dalton, J.P. Overexpression of leucyl aminopeptidase in Plasmodium falciparum parasites. Target for the antimalarial activity of bestatin (2006), J. Biol. Chem., 281, 1741-1745.
[Abouel-Nour 2005] Abouel-Nour, M.F.; Lotfy, M.; El-Kady, I.; El-Shahat, M.; Doughty, B.L. Localization of leucine aminopeptidase in the Schistosoma mansoni eggs and in liver tissue from infected mice (2005), J. Egypt. Soc. Parasitol., 35, 147-156.
[Fruci 2006] Fruci, D.; Ferracuti, S.; Limongi, M.Z.; Cunsolo, V.; Giorda, E.; Fraioli, R.; Sibilio, L.; Carroll, O.; Hattori, A.; Van Endert, P.M.; Giacomini, P. Expression of endoplasmic reticulum aminopeptidases in EBV-B cell lines from healthy donors and in leukemia/lymphoma, carcinoma, and melanoma cell lines (2006), J. Immunol., 176, 4869-4879.
[Millership 2002] Millership, J.J.; Chappell, C.; Okhuysen, P.C.; Snowden, K.F. Characterization of aminopeptidase activity from three species of microsporidia: Encephalitozoon cuniculi, Encephalitozoon hellem, and Vittaforma corneae (2002), J. Parasitol., 88, 843-848.
[Syros 2005] Syros, T.; Yupsanis, T.; Petkou, D.; Economou, A.S. Protein, leucine aminopeptidase, esterase, acid phosphatase and photosynthetic responses of oleander (Nerium oleander L.) during cold acclimation and freezing treatments (2005), J. Plant Physiol., 162, 886-894.
[Nampoothiri 2005] Nampoothiri, K.M.; Nagy, V.; Kovacs, K.; Szakacs, G.; Pandey, A. L-Leucine aminopeptidase production by filamentous Aspergillus fungi (2005), Lett. Appl. Microbiol., 41, 498-504.
[Ogiwara 2005] Ogiwara, N.; Amano, T.; Satoh, M.; Shioi, Y. Leucine aminopeptidase from etiolated barley seedlings: characterization and partial purification of isoforms (2005), Plant Sci., 168, 575-581.
[Pokharel 2008] Pokharel, D.R.; Rathaur, S. Purification and characterization of a leucine aminopeptidase from the bovine filarial parasite Setaria cervi (2008), Acta Trop., 106, 1-8.
[Kvale 2007] Kvale, A.; Mangor-Jensen, A.; Moren, M.; Espe, M.; Hamre, K. Development and characterisation of some intestinal enzymes in Atlantic cod (Gadus morhua L.) and Atlantic halibut (Hippoglossus hippoglossus L.) larvae (2007), Aquaculture, 264, 457-468.
[Albrecht 2006] Albrecht, S.; Defoin, A.; Salomon, E.; Tarnus, C.; Wetterholm, A.; Haeggstroem, J.Z. Synthesis and structure activity relationships of novel non-peptidic metallo-aminopeptidase inhibitors (2006), Bioorg. Med. Chem., 14, 7241-7257.
[Rueda 2007] Rueda, E.; Leon, M.; Castaneda, M.; Mendez, A.; Michelangeli, C. Effects of concanavalin A on intestinal brush border enzyme activity in broiler chickens (2007), Br. Poult. Sci., 48, 696-702.
[Korenova 2007] Korenova, M.; Stano, J.; Micieta, K.; Blanarikova, V. Identification and determination of aminopeptidase activities secreted by lemon balm (2007), Chem. Nat. Compd., 43, 201-204.
[Herrera-Camacho 2007] Herrera-Camacho, I.; Rosas-Murrieta, N.H.; Rojo-Dominguez, A.; Millan, L.; Reyes-Leyva, J.; Santos-Lopez, G.; Suarez-Rendueles, P. Biochemical characterization and structural prediction of a novel cytosolic leucyl aminopeptidase of the M17 family from Schizosaccharomyces pombe (2007), FEBS J., 274, 6228-6240.
[Parra 2007] Parra, A.M.; Rosas, A.; Lazo, J.P.; Viana, M.T. Partial characterization of the digestive enzymes of Pacific bluefin tuna Thunnus orientalis under culture conditions (2007), Fish Physiol. Biochem., 33, 223-231.
[Fernandes 2006] Fernandes, V.L.; Bhasin, D.K.; Rana, S.V. Study of enzyme activities in the descending part of the duodenum in patients of duodenal ulcer (2006), Indian J. Clin. Biochem., 21(1), 169-172.
[Hatta 2006] Hatta, T.; Kazama, K.; Miyoshi, T.; Umemiya, R.; Liao, M.; Inoue, N.; Xuan, X.; Tsuji, N.; Fujisaki, K. Identification and characterisation of a leucine aminopeptidase from the hard tick Haemaphysalis longicornis (2006), Int. J. Parasitol., 36, 1123-1132.
[Suzuki 2007] Suzuki, T.; Abe, M.; Miyashita, H.; Kobayashi, T.; Sato, Y. Puromycin insensitive leucyl-specific aminopeptidase (PILSAP) affects RhoA activation in endothelial cells (2007), J. Cell. Physiol., 211, 708-715.
[Mishra 2006] Mishra, S.; Dubey, R.S. Inhibition of ribonuclease and protease activities in arsenic exposed rice seedlings: role of proline as enzyme protectant (2006), J. Plant Physiol., 163, 927-936.
[Siringan 2006] Siringan, P.; Raksakulthai, N.; Yongsawatdigul, J. Source and changes of proteinase activities of Indian anchovy (Stolephorus spp.) during fish sauce fermentation (2006), J. Sci. Food Agric., 86, 1970-1976.
[Zhao 2006] Zhao, G.M.; Wang, Y.L.; Tian, W.; Zhou, G.H.; Xu, X.L.; Liu, Y.X. Changes in arginyl and leucyl aminopeptidase activities in biceps femoris along Jinhua ham processing (2006), Meat Sci., 74, 450-458.
[Kawai 2009] Kawai, M.; Araragi, K.; Shimizu, Y.; Hara, Y. Identification of placental leucine aminopeptidase and triton-slowed aminopeptidase N in serum of pregnant women (2009), Clin. Chim. Acta, 400, 37-41.
[Wu 2008] Wu, G.P.; Cao, M.J.; Chen, Y.; Liu, B.X.; Su, W.J. Leucine aminopeptidase from red sea bream (Pagrus major) skeletal muscle: purification, characterization, cellular location, and tissue distribution (2008), J. Agric. Food Chem., 56, 9653-9660.
[Song 2008] Song, S.M.; Park, J.H.; Kim, J.; Kim, S.I.; Hong, Y.C.; Kong, H.H.; Chung, D.I. Identification and characterization of Paragonimus westermani leucine aminopeptidase (2008), Parasitol. Int., 57, 334-341.
[Huang 2009] Huang, H.; Tanaka, H.; Hammock, B.D.; Morisseau, C. Novel and highly sensitive fluorescent assay for leucine aminopeptidases (2009), Anal. Biochem., 391, 11-16.
[Maric 2009] Maric, S.; Donnelly, S.M.; Robinson, M.W.; Skinner-Adams, T.; Trenholme, K.R.; Gardiner, D.L.; Dalton, J.P.; Stack, C.M.; Lowther, J. The M17 leucine aminopeptidase of the malaria parasite Plasmodium falciparum: importance of active site metal ions in the binding of substrates and inhibitors (2009), Biochemistry, 48, 5435-5439.
[Laslo 2009] Laslo, A.C.; Ganea, E.; Obinger, C. Refolding of hexameric porcine leucine aminopeptidase using a cationic detergent and dextrin-10 as artificial chaperones (2009), J. Biotechnol., 140, 162-168.
[Hatta 2009] Hatta, T.; Tsuji, N.; Miyoshi, T.; Alim, M.A.; Islam, M.K.; Fujisaki, K. Leucine aminopeptidase in the ixodid tick Haemaphysalis longicornis: endogenous expression profiles in midgut (2009), J. Vet. Med. Sci., 71, 589-594.
[Rinaldi 2009] Rinaldi, G.; Morales, M.E.; Alrefaei, Y.N.; Cancela, M.; Castillo, E.; Dalton, J.P.; Tort, J.F.; Brindley, P.J. RNA interference targeting leucine aminopeptidase blocks hatching of Schistosoma mansoni eggs (2009), Mol. Biochem. Parasitol., 167, 118-126.
[Jia 2010] Jia, H.; Nishikawa, Y.; Luo, Y.; Yamagishi, J.; Sugimoto, C.; Xuan, X. Characterization of a leucine aminopeptidase from Toxoplasma gondii (2010), Mol. Biochem. Parasitol., 170, 1-6.
[Lee 2010] Lee, J.Y.; Song, S.M.; Seok, J.W.; Jha, B.K.; Han, E.T.; Song, H.O.; Yu, H.S.; Hong, Y.; Kong, H.H.; Chung, D.I. M17 leucine aminopeptidase of the human malaria parasite Plasmodium vivax (2010), Mol. Biochem. Parasitol., 170, 45-48.
[Fowler 2009] Fowler, J.H.; Narvaez-Vasquez, J.; Aromdee, D.N.; Pautot, V.; Holzer, F.M.; Walling, L.L. Leucine aminopeptidase regulates defense and wound signaling in tomato downstream of jasmonic acid (2009), Plant Cell, 21, 1239-1251.
[Yoon 2011] Yoon, H.Y.; Shim, S.H.; Baek, L.J.; Hong, J.I. Small-molecule probe using dual signals to monitor leucine aminopeptidase activity (2011), Bioorg. Med. Chem. Lett., 21, 2403-2405.
[Cadavid-Restrepo 2011] Cadavid-Restrepo, G.; Gastardelo, T.; Faudry, E.; De Almeida, H.; Bastos, I.; Negreiros, R.; Lima, M.; Assump?ß?£o, T.; Almeida, K.; Ragno, M.; Ebel, C.; Ribeiro, B.; Felix, C.; Santana, J. The major leucyl aminopeptidase of Trypanosoma cruzi (LAPTc) assembles into a homohexamer and belongs to the M17 family of metallopeptidases (2011), BMC Biochem., 12, 46.
[Matsushita-Morita 2011] Matsushita-Morita, M.; Tada, S.; Suzuki, S.; Hattori, R.; Marui, J.; Furukawa, I.; Yamagata, Y.; Amano, H.; Ishida, H.; Takeuchi, M.; Kashiwagi, Y.; Kusumoto, K. Overexpression and characterization of an extracellular leucine aminopeptidase from Aspergillus oryzae (2011), Curr. Microbiol., 62, 557-564.
[Boulila-Zoghlami 2011] Boulila-Zoghlami, L.; Gallusci, P.; Holzer, F.M.; Basset, G.J.; Djebali, W.; Chaibi, W.; Walling, L.L.; Brouquisse, R. Up-regulation of leucine aminopeptidase-A in cadmium-treated tomato roots (2011), Planta, 234, 857-863.
[Carroll 2013] Carroll, R.K.; Veillard, F.; Gagne, D.T.; Lindenmuth, J.M.; Poreba, M.; Drag, M.; Potempa, J.; Shaw, L.N. The Staphylococcus aureus leucine aminopeptidase is localized to the bacterial cytosol and demonstrates a broad substrate range that extends beyond leucine (2013), Biol. Chem., 394, 791-803.
[Changklungmoa 2012] Changklungmoa, N.; Chaithirayanon, K.; Kueakhai, P.; Meemon, K.; Riengrojpitak, S.; Sobhon, P. Molecular cloning and characterization of leucine aminopeptidase from Fasciola gigantica (2012), Exp. Parasitol., 131, 283-291.
[Scranton 2012] Scranton, M.A.; Yee, A.; Park, S.Y.; Walling, L.L. Plant leucine aminopeptidases moonlight as molecular chaperones to alleviate stress-induced damage (2012), J. Biol. Chem., 287, 18408-18417.
[Carroll 2012] Carroll, R.K.; Robison, T.M.; Rivera, F.E.; Davenport, J.E.; Jonsson, I.M.; Florczyk, D.; Tarkowski, A.; Potempa, J.; Koziel, J.; Shaw, L.N. Identification of an intracellular M17 family leucine aminopeptidase that is required for virulence in Staphylococcus aureus (2012), Microbes Infect., 14, 989-999.
[Kang 2012] Kang, J.; Ju, H.; Ju, J.; Sohn, W.; Kim, T.; Bahk, Y.; Hong, S.; Na, B. Comparative biochemical and functional properties of two leucine aminopeptidases of Clonorchis sinensis (2012), Mol. Biochem. Parasitol., 182, 17-26.
[Deng 2012] Deng, C.; Sun, J.; Li, X.; Wang, L.; Hu, X.; Wang, X.; Chen, W.; Lv, X.; Liang, C.; Li, W.; Huang, Y.; Li, R.; Wu, Z.; Yu, X.; Xu, J. Molecular identification and characterization of leucine aminopeptidase 2, an excretory-secretory product of Clonorchis sinensis (2012), Mol. Biol. Rep., 39, 9817-9826.
[Jarocki 2015] Jarocki, V.M.; Santos, J.; Tacchi, J.L.; Raymond, B.B.; Deutscher, A.T.; Jenkins, C.; Padula, M.P.; Djordjevic, S.P. MHJ_0461 is a multifunctional leucine aminopeptidase on the surface of Mycoplasma hyopneumoniae (2015), Open biology, 5, 140175.
[Park 2014] Park, H.; Shim, J.S.; Kim, B.S.; Jung, H.J.; Huh, T.L.; Kwon, H.J. Purpurin inhibits adipocyte-derived leucine aminopeptidase and angiogenesis in a zebrafish model (2014), Biochem. Biophys. Res. Commun., 450, 561-567 .
[Rout 2016] Rout, S.; Mahapatra, R.K. In silico screening of novel inhibitors of M17 leucine amino peptidase (LAP) of Plasmodium vivax as therapeutic candidate (2016), Biomed. Pharmacother., 82, 192-201 .
[Zhang 2018a] Zhang, H.; Wang, H.; Liu, R.; Wang, L.; Song, L. Cloning and characterization of a leucine aminopeptidase from Pseudoalteromonas telluritireducens DSM 16098, a strain isolated from hydrothermal vents fluid (2018), Deep-Sea Res. Part I: Oceanogr. Res. Pap., 138, 114-121 .
[Wu 2019] Wu, H.; Jiang, W.; Li, B.; Yang, H.; Zhao, X.; Zhang, H.; Wang, S.; Peng, L.; Wang, L.; Wang, X.; Dai, G.; Fang, C. A new method to evaluate the enzyme-suppressing activity of a leucine aminopeptidase 3 inhibitor (2019), Drug Discov. Ther., 13, 17-21 .
[Zhao 2018] Zhao, T.; Zhang, Y.; Wu, H.; Wang, D.; Chen, Y.; Zhu, M.-J.; Ma, L.Z. Extracellular aminopeptidase modulates biofilm development of Pseudomonas aeruginosa by affecting matrix exopolysaccharide and bacterial cell death (2018), Environ. Microbiol. Rep., 10, 583-593 .
[Zhang 2018b] Zhang, S.; Cai, X.; Luo, X.; Wang, S.; Guo, A.; Hou, J.; Wu, R. Molecular cloning and characterization of leucine aminopeptidase gene from Taenia pisiformis (2018), Exp. Parasitol., 186, 1-9 .
[Nguyen Le Minh 2016] Nguyen Le Minh, P.; Nadal, M.; Charlier, D. The trigger enzyme PepA (aminopeptidase A) of Escherichia coli, a transcriptional repressor that generates positive supercoiling (2016), FEBS Lett., 590, 1816-1825 .
[Wu 2018] Wu, M.; Yan, M.; Xu, J.; Liang, Y.; Gu, X.; Xie, Y.; Jing, B.; Lai, W.; Peng, X.; Yang, G. Expression, tissue localization and serodiagnostic potential of Echinococcus granulosus leucine aminopeptidase (2018), Int. J. Mol. Sci., 19, 1063-1075 .
[Fang 2019] Fang, C.; Zhang, J.; Yang, H.; Peng, L.; Wang, K.; Wang, Y.; Zhao, X.; Liu, H.; Dou, C.; Shi, L.; Zhao, C.; Liang, S.; Li, D.; Wang, X. Leucine aminopeptidase 3 promotes migration and invasion of breast cancer cells through upregulation of fascin and matrix metalloproteinases-2/9 expression (2019), J. Cell. Biochem., 120, 3611-3620 .
[Maggioli 2018] Maggioli, G.; Rinaldi, G.; Giaudrone, I.; Berasain, P.; Tort, J.F.; Brindley, P.J.; Carmona, C. Expression, purification and characterization of two leucine aminopeptidases of the blood fluke, Schistosoma mansoni (2018), Mol. Biochem. Parasitol., 219, 17-23 .
[Timm 2017] Timm, J.; Valente, M.; Garcixada-Caballero, D.; Wilson, K.; Gonzalez-Pacanowska, D. Structural characterization of acidic M17 leucine aminopeptidases from the TriTryps and evaluation of their role in nutrient starvation in Trypanosoma brucei (2017), mSphere, 2, e00226-17 .
[Laurinyecz 2019] Laurinyecz, B.; Vedelek, V.; Kovacs, A.L.; Szilasi, K.; Lipinszki, Z.; Slezak, C.; Darula, Z.; Juhasz, G.; Sinka, R. Sperm-leucylaminopeptidases are required for male fertility as structural components of mitochondrial paracrystalline material in Drosophila melanogaster sperm (2019), PLoS Genet., 15, e1007987 .
[Lee 2015] Lee, Y.R.; Na, B.K.; Moon, E.K.; Song, S.M.; Joo, S.Y.; Kong, H.H.; Goo, Y.K.; Chung, D.I.; Hong, Y. Essential role for an M17 leucine aminopeptidase in encystation of Acanthamoeba castellanii (2015), PLoS ONE, 10, e0129884 .
[Pena-Diaz 2017] Pena-Diaz, P.; Vancova, M.; Resl, C.; Field, M.C.; Lukes, J. A leucine aminopeptidase is involved in kinetoplast DNA segregation in Trypanosoma brucei (2017), PLoS Pathog., 13, e1006310 .